Glutathione biosynthesis in Salmonella gallinarum (strain 287/91 / NCTC 13346)

Class: Sulfur metabolism

Sub-pathway: glutathione from L-cysteine and L-glutamate
Step 1 of 2: Glutamate--cysteine ligase, gene gshA (SG2726), UniProt B5RDE8, EC 6.3.2.2
  L-cysteine + L-glutamate + ATP = gamma-L-glutamyl-L-cysteine + ADP + phosphate + H(+) [RHEA:13285]
  Evidence for the pathway: by sequence model
